cathepsin S
KEGG ortholog K01368
Symbol: CTSS
EC: 3.4.22.27

Pathways:
Lysosome (map04142)
Phagosome (map04145)
Apoptosis (map04210)
Antigen processing and presentation (map04612)
Tuberculosis (map05152)

Functional classification:
KEGG Orthology (KO) > Brite Hierarchies > Protein families: metabolism > Peptidases and inhibitors
KEGG Orthology (KO) > Brite Hierarchies > Protein families: genetic information processing > Chaperones and folding catalysts
Enzymes > 3. Hydrolases > 3.4  Acting on peptide bonds (peptidases) > 3.4.22  Cysteine endopeptidases > 3.4.22.27  cathepsin S
Peptidases and inhibitors > Cysteine peptidases > Family C1: papain family
Chaperones and folding catalysts > Intramolecular chaperones > Papain family

Genes in model organisms:
Homo sapiens (human): CTSS
Mus musculus (house mouse): Ctss
Rattus norvegicus (rat): Ctss
Danio rerio (zebrafish): ctss2.2, ctss1, ctss2.1

References:
Bromme D et al. The specificity of bovine spleen cathepsin S. A comparison with rat liver cathepsins L and B. Biochem J 264:475-81 (1989) PMID:2604727
Shi GP et al. Human cathepsin S: chromosomal localization, gene structure, and tissue distribution. J Biol Chem 269:11530-6 (1994) PMID:8157683
Beers C et al. Cathepsin S controls MHC class II-mediated antigen presentation by epithelial cells in vivo. J Immunol 174:1205-12 (2005) doi:10.4049/jimmunol.174.3.1205
Rauner M et al. Cathepsin S controls adipocytic and osteoblastic differentiation, bone turnover, and bone microarchitecture. Bone 64:281-7 (2014) doi:10.1016/j.bone.2014.04.022
